MNXR154784: reaction in the MetaNetX namespace

Reaction: 2-oxoglutarate (MNXM1368744) + L-cysteate (MNXM713) = acetate (MNXM26) + L-glutamate (MNXM741173)
Not balanced or not checked.
Compounds:
- 2-oxoglutarate (MNXM1368744; chebi:16810), C5H4O5, charge -2, SMILES O=C([O-])CCC(=O)C(=O)[O-]
- L-cysteate (MNXM713; chebi:58090), C3H6NO5S, charge -1, SMILES [NH3+][C@@H](CS(=O)(=O)[O-])C(=O)[O-]
- acetate (MNXM26; chebi:30089), C2H3O2, charge -1, SMILES CC(=O)[O-]
- L-glutamate (MNXM741173; chebi:29985), C5H8NO4, charge -1, SMILES [NH3+][C@@H](CCC(=O)[O-])C(=O)[O-]

The same reaction in each source database:
- BiGG ASPA1: Acetate + L-Glutamate = 2-Oxoglutarate + L-Cysteate
